Reaction: 3 H+ + 3 NADPH + 3 O2 + Eburicol <-> 4 H2O + 3 NADP+ + Formate + 14-Demethyleburicol (SABIO-RK)

Aspergillus fumigatus: sterol 14alpha-demethylase (EC 1.14.14.154), cyp51B (E9QY26). Source: Structure- Functional Characterization of Cytochrome P450 Sterol 14α-Demethylase (CYP51B) from Aspergillus fumigatus and Molecular Basis for the Development of Antifungal Drugs (PMID 26269599).
  - Eburicol + O2 + NADPH + H+ => NADP+ + H2O + 14-Demethyleburicol + Formate